maxacalcitol
Rattus norvegicus, Comparative Toxicogenomics Database, MeSH C051883

Maxacalcitol results in decreased expression of mRNA:
- Pth (PMID 8455354)
